NADH-ubiquinone oxidoreductase chain 2 (gene ND2, UniProt Q45M85, BMDBP00320)

Organism: Bos taurus
Type: enzyme
General function: Energy production and conversion
Specific function: Core subunit of the mitochondrial membrane respiratory chain NADH dehydrogenase (Complex I) that is believed to belong to the minimal assembly required for catalysis. Complex I functions in the transfer of electrons from NADH to the respiratory chain. The immediate electron acceptor for the enzyme is believed to be ubiquinone.

Associated metabolites
Ubiquinol; QH2; NADH; Ubiquinone; Ubiquinol-6